holo-[NiFe]-hydrogenase large subunit (cpd48775) in ModelSEED biochemistry

formula C3FeN2NiOR4S4, charge 1; SMILES *[S][Ni]1([S]*)[S](*)~[Fe]([C]#N)([C]#N)([C]#[O+])~[S]1*

Synonyms: a large subunit of hydrogenase 3; {[NiFe]-hydrogenase large subunit}-NiFe(CO)(CN)2

MetaCyc HycE-Ni-Fe-CO-CN2

Formed in:
- H2O + [NiFe]-hydrogenase large subunit with unformed NiFe(CO)(CN)2 cofactor <=> OLIGOPEPTIDES + holo-[NiFe]-hydrogenase large subunit (rxn58441)
- H2O + [NiFe]-hydrogenase large subunit with unformed NiFe(CO)(CN)2 cofactor <=> C-terminal-32-aminoacid-Peptides + holo-[NiFe]-hydrogenase large subunit (rxn59752)